Curated chemical-gene interactions, Comparative Toxicogenomics Database
Organism: Mus musculus

Interactions in context:
- the compound inhibits the reaction [GW 7845 results in increased cleavage of BID protein] (PMID 17400580)

Compound: isoleucyl-glutamyl-threonyl-aspartic acid fluoromethyl ketone (MeSH C425644)
